Caption: Synthesis pathway of melatonin in plantsTDC, tryptophan decarboxylase; T5H, tryptamine-5-hydroxylase; ASMT, N-acetylserotonin methyltransferase; COMT, acetylserotonin O-methyltransferase; SNAT, serotonin N-acetyltransferase.
Paper: Melatonin biosynthesis pathways in nature and its production in engineered microorganisms. Xiaotong Xie, et al. Synth Syst Biotechnol. 2022 Mar;7(1):544-553. PMC8761603, F2
Pathway figure: Melatonin biosynthesis pathways in nature and its production in engineered microorganisms
